Complex: SCNN1B-SCNN1D-SCNN1G complex
Species: Homo sapiens
Database: CORUM
Description: A novel human amiloride-sensitive Na channel isoform (called delta) which is expressed mainly in brain, pancreas, testis, and ovary was investigated. When expressed in Xenopus oocytes, it generates an amiloride-sensitive Na+ channel with biophysical and pharmacological properties distinct from those of the epithelial Na+ channel, a multimeric assembly of alpha, beta, and gamma subunits. The Na+ current produced by the new delta isoform is increased by two orders of magnitude after coexpression of the beta and gamma subunit of the epithelial Na+ channel showing that delta can associate with other subunits and is part of a novel multi-subunit ion channel.
Synonyms: Na+ epithelial beta-delta-gamma channel
Functions: sodium ion transport
Drugs: Amiloride inhibits activity of SCNN1B-SCNN1D-SCNN1G complex (PMID: 16423824).
Cell line: Xenopus oocytes
Purification: biophysical; coimmunoprecipitation
Reference: PMID 16423824

Subunits (3):
- SCNN1B (sodium channel epithelial 1 subunit beta): Amiloride-sensitive sodium channel subunit beta
- SCNN1D (sodium channel epithelial 1 subunit delta): Amiloride-sensitive sodium channel subunit delta
- SCNN1G (sodium channel epithelial 1 subunit gamma): Amiloride-sensitive sodium channel subunit gamma
